A KEGG ortholog group

[Reactions catalysed]
* ATP + 3-Dehydro-L-erythronate <=> ADP + 3-Dehydro-4-phospho-L-erythronate (R11706)
* ATP + 3-Dehydro-L-threonate <=> ADP + 3-Dehydro-4-phospho-D-erythronate (R11707)

[Functional classification]
* KEGG Orthology (KO) > Not Included in Pathway or Brite > Unclassified: metabolism > Enzymes with EC numbers
* Enzymes > 2. Transferases > 2.7  Transferring phosphorus-containing groups > 2.7.1  Phosphotransferases with an alcohol group as acceptor > 2.7.1.217  this ortholog

The ortholog described above: 3-dehydrotetronate 4-kinase
KEGG ortholog K21948
Symbol: otnK
EC: 2.7.1.217

[Genes in model organisms]
* Escherichia coli K-12 MG1655: ygbK

[Cross-references]
* COG: COG3395

[References]
* Zhang X et al. Assignment of function to a domain of unknown function: DUF1537 is a new kinase family in catabolic pathways for acid sugars. Proc Natl Acad Sci U S A 113:E4161-9 (2016) doi:10.1073/pnas.1605546113
